Ortholog: dipeptide transport system permease protein
KEGG ortholog K12369
Symbol: dppB

## Pathways
  ABC transporters (map02010)

## Functional classification
  KEGG Orthology (KO) > Brite Hierarchies > Protein families: signaling and cellular processes > Transporters
  Transporters > ABC transporters, prokaryotic type > Peptide and nickel transporters > Dipeptide transporter

## Genes in model organisms
  Escherichia coli K-12 MG1655: dppB
  Pseudomonas aeruginosa PAO1: PA4503

## Cross-references
  COG: COG0601
  TC: 3.A.1.5

## References
  Letoffe S et al. The housekeeping dipeptide permease is the Escherichia coli heme transporter and functions with two optional peptide binding proteins. Proc Natl Acad Sci U S A 103:12891-6 (2006) doi:10.1073/pnas.0605440103
  Monnet V. Bacterial oligopeptide-binding proteins. Cell Mol Life Sci 60:2100-14 (2003) doi:10.1007/s00018-003-3054-3
